Curated chemical-gene interactions, Comparative Toxicogenomics Database (part 12 of 18)
Organism: Homo sapiens

- (25S)-26-adamantyl-25-hydroxy-2-methylene-22,23-didehydro-19,27-dinor-20-epi-vitamin D3 inhibits the reaction [Calcitriol promotes the reaction [the compound results in increased expression of CYP1A1 mRNA]] (PMID 22837390)
- 2-aminoethoxydiphenyl borate inhibits the reaction [the compound results in increased expression of CYP1A1 mRNA] (PMID 16679317)
- 2-aminoethoxydiphenyl borate inhibits the reaction [the compound results in increased secretion of CYP1A1 protein] (PMID 16679317)
- [2-Hydroxypropyl-beta-cyclodextrin co-treated with hesperetin] inhibits the reaction [the compound results in increased expression of CYP1A1 protein] (PMID 21720915)
- 2-methyl-2H-pyrazole-3-carboxylic acid (2-methyl-4-o-tolylazophenyl)amide inhibits the reaction [[Air Pollutants results in increased abundance of the compound] which results in increased expression of CYP1A1 protein] (PMID 36982514)
- 2-methyl-2H-pyrazole-3-carboxylic acid (2-methyl-4-o-tolylazophenyl)amide inhibits the reaction [the compound results in increased expression of CYP1A1 mRNA] (PMID 24361490)
- 2-oxohexyl isothiocyanate inhibits the reaction [the compound results in increased activity of CYP1A1 protein] (PMID 19202560)
- [3,4,5,3',4'-pentachlorobiphenyl co-treated with the compound] results in increased activity of CYP1A1 protein (PMID 19553035)
- 3',4'-dimethoxyflavone inhibits the reaction [the compound results in increased expression of and results in increased activity of CYP1A1 protein] (PMID 16484233)
- 3',4'-dimethoxyflavone inhibits the reaction [the compound results in increased expression of CYP1A1 mRNA] (PMID 16484233, 28351761)
- 3'-methoxy-4'-nitroflavone inhibits the reaction [the compound results in increased activity of CYP1A1 protein] (PMID 25082669)
- 3'-methoxy-4'-nitroflavone inhibits the reaction [the compound results in increased expression of CYP1A1 mRNA] (PMID 16679317)
- 3-methylquercetin inhibits the reaction [the compound results in increased activity of CYP1A1 protein] (PMID 21329749)
- 4-(4-fluorophenyl)-2-(4-hydroxyphenyl)-5-(4-pyridyl)imidazole inhibits the reaction [the compound results in increased expression of CYP1A1 mRNA] (PMID 20464547)
- 5,7-dimethoxyflavone inhibits the reaction [the compound results in increased expression of and results in increased activity of CYP1A1 protein] (PMID 15661813, 16484233)
- 5,7-dimethoxyflavone inhibits the reaction [the compound results in increased expression of CYP1A1 mRNA] (PMID 15661813, 15905203)
- 5,7-dimethoxyflavone inhibits the reaction [the compound results in increased expression of CYP1A1 protein] (PMID 15905203)
- 7H-dibenzo(c,g)carbazole promotes the reaction [the compound results in increased expression of CYP1A1 mRNA] (PMID 23639521)
- [Air Pollutants results in increased abundance of [the compound co-treated with ceric oxide]] which results in increased expression of CYP1A1 mRNA (PMID 36982514)
- [Air Pollutants results in increased abundance of [the compound co-treated with ceric oxide]] which results in increased expression of CYP1A1 protein (PMID 36982514)
- [Air Pollutants results in increased abundance of the compound] which results in increased expression of CYP1A1 mRNA (PMID 36982514)
- [Air Pollutants results in increased abundance of the compound] which results in increased expression of CYP1A1 protein (PMID 36982514)
- alizarin affects the reaction [the compound affects the activity of CYP1A1 protein] (PMID 37515497)
- alpha-naphthoflavone inhibits the reaction [[3,4,5,3',4'-pentachlorobiphenyl co-treated with the compound] results in increased activity of CYP1A1 protein] (PMID 19553035)
- alpha-naphthoflavone inhibits the reaction [the compound results in increased activity of CYP1A1 protein] (PMID 19553035)
- alpha-naphthoflavone inhibits the reaction [the compound results in increased expression of CYP1A1 mRNA] (PMID 14993811, 19244278, 22837390)
- alpha-naphthoflavone inhibits the reaction [Calcitriol promotes the reaction [the compound results in increased expression of CYP1A1 mRNA]] (PMID 22837390)
- alpha-naphthoflavone inhibits the reaction [[Tetrachlorodibenzodioxin results in increased activity of CYP1A1 protein] which results in increased metabolism of the compound] (PMID 16426572)
- alpha-naphthoflavone promotes the reaction [the compound results in increased expression of CYP1A1 mRNA] (PMID 24361490)
- alvocidib inhibits the reaction [the compound results in increased expression of CYP1A1 protein] (PMID 37515497)
- alyssin inhibits the reaction [the compound results in increased activity of CYP1A1 protein] (PMID 19202560)
- Apigenin inhibits the reaction [CYP1A1 results in increased activity of the compound] (PMID 11752233)
- Arsenic Trioxide inhibits the reaction [the compound results in increased activity of CYP1A1 protein] (PMID 12490585)
- [benz(a)anthracene co-treated with benzo(b)fluoranthene co-treated with the compound co-treated with chrysene] results in increased expression of CYP1A1 mRNA (PMID 38237855)
- [benz(a)anthracene co-treated with benzo(b)fluoranthene co-treated with the compound co-treated with chrysene] results in increased expression of CYP1A1 protein (PMID 38237855)
- the compound affects the reaction [Calcitriol promotes the reaction [VDR protein binds to CYP1A1 promoter]] (PMID 22837390)
- the compound affects the reaction [CYP1A1 protein results in increased hydroxylation of Estradiol] (PMID 17919675)
- the compound binds to and results in decreased activity of CYP1A1 protein (PMID 15056799)
- [the compound co-treated with 1,12-benzoperylene] results in increased expression of CYP1A1 mRNA (PMID 11141357)
- [the compound co-treated with 1,12-benzoperylene] results in increased expression of CYP1A1 protein (PMID 11141357)
- [the compound co-treated with 1,2,5,6-dibenzanthracene] affects the expression of CYP1A1 mRNA (PMID 17690111)
- [the compound co-treated with 1-methylphenanthrene] affects the expression of CYP1A1 mRNA (PMID 17690111)
- [the compound co-treated with 2-amino-1-methyl-6-phenylimidazo(4,5-b)pyridine] results in increased expression of CYP1A1 mRNA (PMID 26091049)
- [the compound co-treated with 4-(N-methyl-N-nitrosamino)-1-(3-pyridyl)-1-butanone] results in increased expression of CYP1A1 mRNA (PMID 20146248)
- [the compound co-treated with benzo(b)fluoranthene] affects the expression of CYP1A1 mRNA (PMID 17690111)
- [the compound co-treated with Butyric Acid] results in increased expression of CYP1A1 mRNA (PMID 36399157)
- [the compound co-treated with Calcitriol] results in increased expression of CYP1A1 mRNA (PMID 29524502)
- [the compound co-treated with [sodium arsenite results in increased abundance of Arsenic]] results in increased expression of CYP1A1 protein (PMID 32062438)
- the compound promotes the reaction [7H-dibenzo(c,g)carbazole results in increased expression of CYP1A1 mRNA] (PMID 23639521)
- the compound promotes the reaction [Butyric Acid results in increased expression of CYP1A1 mRNA] (PMID 30439556)
- the compound promotes the reaction [ESR1 protein binds to CYP1A1 promoter] (PMID 16972788)
- the compound promotes the reaction [Estradiol results in increased expression of CYP1A1 mRNA] (PMID 19619570)
- the compound promotes the reaction [IL1B protein results in increased expression of CYP1A1 mRNA] (PMID 21453744)
- the compound results in increased expression of and affects the localization of CYP1A1 protein (PMID 33393179)
- the compound results in increased expression of and results in increased activity of CYP1A1 protein (PMID 15661813, 16484233, 21256954)
- [the compound results in increased expression of CYP1A1 mRNA] which results in increased secretion of 7,8-Dihydro-7,8-dihydroxybenzo(a)pyrene 9,10-oxide (PMID 32227843)
- [the compound results in increased expression of CYP1A1 mRNA] which results in increased secretion of 9-hydroxybenzo(a)pyrene (PMID 32227843)
- [the compound results in increased expression of CYP1A1 mRNA] which results in increased secretion of benzo(a)pyrene 7,8-dihydrodiol (PMID 32227843)
- [the compound results in increased expression of CYP1A1 mRNA] which results in increased secretion of the compound metabolite (PMID 32227843)
- [the compound results in increased expression of CYP1A1 protein] which results in increased chemical synthesis of benzo(a)pyrene-DNA adduct (PMID 27830268)
- [the compound results in increased expression of CYP1A1 protein] which results in increased metabolism of the compound (PMID 27830268)
- Butyric Acid promotes the reaction [the compound results in increased expression of CYP1A1 mRNA] (PMID 27830268, 30439556)
- Butyric Acid promotes the reaction [the compound results in increased expression of CYP1A1 protein] (PMID 27830268)
- Butyric Acid promotes the reaction [[the compound results in increased expression of CYP1A1 protein] which results in increased chemical synthesis of benzo(a)pyrene-DNA adduct] (PMID 27830268)
- Cadmium Chloride inhibits the reaction [the compound results in increased activity of CYP1A1 protein] (PMID 11408366)
- Calcitriol affects the reaction [the compound results in increased activity of CYP1A1 protein] (PMID 22837390)
- Calcitriol promotes the reaction [the compound results in increased expression of CYP1A1 mRNA] (PMID 22837390)
- Calcitriol promotes the reaction [the compound results in increased expression of CYP1A1 protein] (PMID 22837390)
- Calcium promotes the reaction [the compound results in increased expression of CYP1A1 mRNA] (PMID 16237193)
- Chlorodiphenyl (54% Chlorine) promotes the reaction [the compound results in increased expression of CYP1A1 protein] (PMID 18767135)
- chlorophyllin inhibits the reaction [the compound results in increased expression of CYP1A1 mRNA] (PMID 19152381, 20163913)
- chrysin inhibits the reaction [CYP1A1 results in increased activity of the compound] (PMID 11752233)
- chrysoeriol inhibits the reaction [the compound results in increased expression of CYP1A1 mRNA] (PMID 20553787)
- cobaltous chloride inhibits the reaction [the compound results in increased expression of CYP1A1 mRNA] (PMID 20228066)
- cryptotanshinone promotes the reaction [the compound results in increased expression of CYP1A1 mRNA] (PMID 21262253)
- cryptotanshinone promotes the reaction [the compound results in increased expression of CYP1A1 protein] (PMID 21262253)
- Cycloheximide promotes the reaction [[the compound co-treated with Calcitriol] results in increased expression of CYP1A1 mRNA] (PMID 29524502)
- CYP1A1 protein affects the metabolism of the compound (PMID 20542099)
- CYP1A1 protein affects the reaction [the compound results in increased expression of H2AX protein] (PMID 37515497)
- [CYP1A1 protein co-treated with Aflatoxin B1 co-treated with the compound] results in increased expression of H2AX protein (PMID 38382706)
- [CYP1A1 protein co-treated with Aflatoxin B1 co-treated with the compound] results in increased expression of RAD51 protein (PMID 38382706)
- [CYP1A1 protein co-treated with Trichloroepoxypropane] results in increased metabolism of the compound (PMID 8961944)
- CYP1A1 protein polymorphism affects the metabolism of and results in increased activity of the compound (PMID 15298956)
- CYP1A1 protein promotes the reaction [the compound results in increased mutagenesis of HPRT1 gene] (PMID 17525473)
- CYP1A1 protein results in decreased susceptibility to [the compound co-treated with 7H-dibenzo(c,g)carbazole] (PMID 23639521)
- CYP1A1 protein results in increased hydrolysis of the compound (PMID 19919601)
- CYP1A1 protein results in increased hydroxylation of the compound (PMID 25902338)
- CYP1A1 protein results in increased metabolism of and results in increased activity of the compound (PMID 15608128, 32159784)
- CYP1A1 protein results in increased metabolism of and results in increased susceptibility to the compound (PMID 17525473)
- CYP1A1 protein results in increased metabolism of the compound (PMID 19330882, 19879933, 2791199)
- [CYP1A1 protein results in increased metabolism of the compound] which results in increased expression of TP53 protein modified form (PMID 32553695)
- CYP1A1 protein results in increased susceptibility to the compound (PMID 27913846, 31733235, 8608954)
- [CYP1A1 protein results in increased susceptibility to the compound] which results in increased mutagenesis of HPRT1 gene (PMID 27913846)
- CYP1A1 results in increased activity of the compound (PMID 11752233)
- Dasatinib inhibits the reaction [the compound results in increased expression of CYP1A1 protein] (PMID 33393179)
- Dexamethasone inhibits the reaction [the compound results in increased expression of CYP1A1 protein] (PMID 19463884)
- Dexmedetomidine promotes the reaction [the compound results in increased expression of CYP1A1 mRNA] (PMID 15627480)
- dihydrotanshinone I promotes the reaction [the compound results in increased expression of CYP1A1 mRNA] (PMID 21262253)
- dihydrotanshinone I promotes the reaction [the compound results in increased expression of CYP1A1 protein] (PMID 21262253)
- [Docosahexaenoic Acids co-treated with the compound] results in decreased expression of CYP1A1 mRNA (PMID 25956473)
- [Dust co-treated with the compound] results in increased expression of CYP1A1 mRNA (PMID 15735009)
- ellipticine inhibits the reaction [the compound results in increased expression of CYP1A1 protein] (PMID 29471073)
- EPHX1 protein promotes the reaction [CYP1A1 protein results in increased metabolism of the compound] (PMID 8961944)
- [Estradiol co-treated with the compound] promotes the reaction [Oleic Acid results in increased expression of CYP1A1 mRNA] (PMID 31730885)
- [Estradiol co-treated with the compound] promotes the reaction [Oleic Acid results in increased expression of CYP1A1 protein] (PMID 31730885)
- Etoposide promotes the reaction [the compound results in increased expression of CYP1A1 protein] (PMID 29471073)
- [fluoranthene co-treated with pyrene] promotes the reaction [the compound results in increased expression of CYP1A1 mRNA] (PMID 33249052)
- fluoranthene promotes the reaction [the compound results in increased expression of CYP1A1 mRNA] (PMID 33249052)
- Grape Seed Proanthocyanidins inhibits the reaction [[the compound co-treated with 4-(N-methyl-N-nitrosamino)-1-(3-pyridyl)-1-butanone] results in increased expression of CYP1A1 mRNA] (PMID 20146248)
- Grape Seed Proanthocyanidins inhibits the reaction [the compound results in increased expression of CYP1A1 mRNA] (PMID 20146248)
- Grape Seed Proanthocyanidins inhibits the reaction [the compound results in increased expression of CYP1A1 protein] (PMID 20146248)
- GSTM1 protein inhibits the reaction [CYP1A1 protein promotes the reaction [the compound results in increased mutagenesis of HPRT1 gene]] (PMID 17525473)
- GSTM1 protein inhibits the reaction [CYP1A1 protein results in increased susceptibility to the compound] (PMID 17525473)
- GUSB protein affects the reaction [the compound results in increased expression of CYP1A1 mRNA] (PMID 26438400)
- Harmaline inhibits the reaction [the compound results in increased activity of CYP1A1 protein] (PMID 22037238)
- harmalol inhibits the reaction [the compound results in increased activity of CYP1A1 protein] (PMID 22037238)
- Hexachlorocyclohexane inhibits the reaction [the compound results in increased expression of CYP1A1 mRNA] (PMID 18174961)
- kaempferol inhibits the reaction [the compound results in increased activity of CYP1A1 protein] (PMID 21256954, 21329749)
- lead nitrate inhibits the reaction [the compound results in increased activity of CYP1A1 protein] (PMID 11408366)
- lithocholic acid acetate promotes the reaction [the compound results in increased expression of CYP1A1 mRNA] (PMID 22837390)
- Luteolin inhibits the reaction [the compound results in increased expression of CYP1A1 mRNA] (PMID 20403331)
- mannose-6-phosphate affects the reaction [GUSB protein affects the reaction [the compound results in increased expression of CYP1A1 mRNA]] (PMID 26438400)
- Mercuric Chloride inhibits the reaction [the compound results in increased activity of CYP1A1 protein] (PMID 11408366)
- methylparaoxon inhibits the reaction [the compound results in increased expression of CYP1A1 mRNA] (PMID 19800895)
- Methyl Parathion inhibits the reaction [the compound results in increased expression of CYP1A1 mRNA] (PMID 19800895)
- Mycophenolic Acid promotes the reaction [the compound results in increased expression of CYP1A1 mRNA] (PMID 25929522)
- nickel chloride inhibits the reaction [the compound results in increased expression of CYP1A1 mRNA] (PMID 14645679)
- PARG affects the reaction [the compound results in increased expression of CYP1A1 mRNA] (PMID 22266578)
- PARG affects the reaction [the compound results in increased expression of CYP1A1 protein] (PMID 22266578)
- [phenanthrene co-treated with pyrene co-treated with the compound co-treated with benzo(k)fluoranthene co-treated with dibenzo(a,l)pyrene co-treated with benzo(b)fluoranthene] results in increased expression of CYP1A1 mRNA (PMID 15566942)
- pinocembrin inhibits the reaction [the compound results in increased expression of CYP1A1 mRNA] (PMID 33393179)
- pinocembrin inhibits the reaction [the compound results in increased expression of CYP1A1 protein] (PMID 33393179)
- pinocembrin promotes the reaction [Dasatinib inhibits the reaction [the compound results in increased expression of CYP1A1 protein]] (PMID 33393179)
- Plant Extracts inhibits the reaction [the compound results in increased activity of CYP1A1 protein] (PMID 21329749)
- Prazosin promotes the reaction [the compound results in increased expression of CYP1A1 mRNA] (PMID 15627480)
- Propranolol promotes the reaction [the compound results in increased expression of CYP1A1 mRNA] (PMID 15627480)
- PTGES3 protein affects the reaction [the compound results in increased activity of CYP1A1 protein] (PMID 30204910)
- PTGES3 protein affects the reaction [the compound results in increased expression of CYP1A1 mRNA] (PMID 30204910)
- pyrene promotes the reaction [the compound results in increased expression of CYP1A1 mRNA] (PMID 33249052)
- [Quercetin co-treated with kaempferol co-treated with 3-methylquercetin co-treated with ginkgolide A co-treated with ginkgolide B co-treated with ginkgolide C co-treated with ginkgolide J co-treated with bilobalide] inhibits the reaction [the compound results in increased activity of CYP1A1 protein] (PMID 21329749)
- [Quercetin co-treated with kaempferol co-treated with 3-methylquercetin] inhibits the reaction [the compound results in increased activity of CYP1A1 protein] (PMID 21329749)
- Quercetin inhibits the reaction [the compound results in increased activity of CYP1A1 protein] (PMID 21329749)
- Quercetin inhibits the reaction [the compound results in increased expression of CYP1A1 mRNA] (PMID 10693172)
- Quercetin inhibits the reaction [the compound results in increased expression of CYP1A1 protein] (PMID 10693172)
- Quercetin promotes the reaction [the compound results in increased expression of CYP1A1 protein] (PMID 21256954)
- Reserpine promotes the reaction [the compound results in increased expression of and results in increased activity of CYP1A1 protein] (PMID 15627480)
- Reserpine promotes the reaction [the compound results in increased expression of CYP1A1 mRNA] (PMID 15627480)
- Resveratrol inhibits the reaction [the compound results in increased activity of CYP1A1 protein] (PMID 22037238)
- Resveratrol inhibits the reaction [the compound results in increased expression of and results in increased activity of CYP1A1 protein] (PMID 16484233)
- Resveratrol inhibits the reaction [the compound results in increased expression of CYP1A1 mRNA] (PMID 10496959, 11279601, 15162144)
- sodium arsenite inhibits the reaction [the compound results in increased activity of CYP1A1 protein] (PMID 11408366)
- sodium arsenite inhibits the reaction [the compound results in increased expression of CYP1A1 protein] (PMID 11854143)
- S-sulindac inhibits the reaction [the compound results in increased activity of CYP1A1 protein] (PMID 19276279)
- sulforaphane inhibits the reaction [the compound results in increased activity of CYP1A1 protein] (PMID 19202560)
- tanshinone promotes the reaction [the compound results in increased expression of CYP1A1 mRNA] (PMID 21262253)
- tanshinone promotes the reaction [the compound results in increased expression of CYP1A1 protein] (PMID 21262253)
- [Tetrachlorodibenzodioxin results in increased activity of CYP1A1 protein] which results in increased metabolism of the compound (PMID 16426572)
- THZ1 compound inhibits the reaction [the compound results in increased expression of CYP1A1 protein] (PMID 37515497)
- TNF inhibits the reaction [the compound results in increased expression of CYP1A1 mRNA] (PMID 25233930)
- TP53 protein affects the reaction [the compound results in increased expression of CYP1A1 protein] (PMID 25398514)
- [TP53 protein affects the susceptibility to the compound] which results in increased expression of CYP1A1 protein (PMID 29471073)
- [TP53 protein binds to CYP1A1 promoter] affects the reaction [the compound results in increased expression of CYP1A1 protein] (PMID 25398514, 25398514)
- TP53 protein promotes the reaction [ellipticine inhibits the reaction [the compound results in increased expression of CYP1A1 protein]] (PMID 29471073)
- TP53 protein promotes the reaction [Etoposide promotes the reaction [the compound results in increased expression of CYP1A1 protein]] (PMID 29471073)
- trichostatin A inhibits the reaction [the compound results in increased expression of CYP1A1 mRNA] (PMID 15713371)
- trichostatin A promotes the reaction [the compound results in increased expression of CYP1A1 mRNA] (PMID 27830268)
- trichostatin A promotes the reaction [the compound results in increased expression of CYP1A1 protein] (PMID 27830268)
- trichostatin A promotes the reaction [[the compound results in increased expression of CYP1A1 protein] which results in increased chemical synthesis of benzo(a)pyrene-DNA adduct] (PMID 27830268)
- U 0126 inhibits the reaction [the compound results in increased expression of CYP1A1 protein] (PMID 29545172, 33393179)
- VDR mutant form inhibits the reaction [Calcitriol promotes the reaction [the compound results in increased expression of CYP1A1 mRNA]] (PMID 22837390)
- Vorinostat promotes the reaction [the compound results in increased expression of CYP1A1 mRNA] (PMID 27830268)
- Vorinostat promotes the reaction [the compound results in increased expression of CYP1A1 protein] (PMID 27830268)
- wogonin affects the reaction [the compound affects the activity of CYP1A1 protein] (PMID 37515497)
- wogonin inhibits the reaction [the compound results in increased expression of CYP1A1 protein] (PMID 37515497)
- 2-oxohexyl isothiocyanate inhibits the reaction [the compound results in increased activity of CYP1A2 protein] (PMID 19202560)
- alyssin inhibits the reaction [the compound results in increased activity of CYP1A2 protein] (PMID 19202560)
- [the compound co-treated with 1,2,5,6-dibenzanthracene] affects the expression of CYP1A2 mRNA (PMID 17690111)
- [the compound co-treated with benzo(b)fluoranthene] affects the expression of CYP1A2 mRNA (PMID 17690111)
- [the compound co-treated with dibenzo(a,l)pyrene] affects the expression of CYP1A2 mRNA (PMID 17690111)
- the compound inhibits the reaction [Tetrachlorodibenzodioxin results in increased activity of CYP1A2 protein] (PMID 18493746)
- the compound promotes the reaction [Butyric Acid results in increased expression of CYP1A2 mRNA] (PMID 30439556)
- beta-apo-8'-carotenal promotes the reaction [the compound results in increased expression of CYP1A2 protein] (PMID 16970932)
- beta Carotene promotes the reaction [the compound results in increased expression of CYP1A2 protein] (PMID 16970932)
- Butyric Acid promotes the reaction [the compound results in increased expression of CYP1A2 mRNA] (PMID 30439556)
- chrysoeriol inhibits the reaction [the compound results in increased expression of CYP1A2 mRNA] (PMID 20553787)
- cryptotanshinone promotes the reaction [the compound results in increased expression of CYP1A2 mRNA] (PMID 21262253)
- cryptotanshinone promotes the reaction [the compound results in increased expression of CYP1A2 protein] (PMID 21262253)
- CYP1A2 protein affects the metabolism of the compound (PMID 20542099)
- [CYP1A2 protein co-treated with Trichloroepoxypropane] results in increased metabolism of the compound (PMID 8961944)
- CYP1A2 protein results in increased hydrolysis of the compound (PMID 19919601)
- CYP1A2 protein results in increased metabolism of and results in increased activity of the compound (PMID 32159784)
- CYP1A2 protein results in increased metabolism of the compound (PMID 2791199)
- [CYP1A2 protein results in increased susceptibility to the compound] which results in increased mutagenesis of HPRT1 gene (PMID 27913846)
- dihydrotanshinone I promotes the reaction [the compound results in increased expression of CYP1A2 mRNA] (PMID 21262253)
- dihydrotanshinone I promotes the reaction [the compound results in increased expression of CYP1A2 protein] (PMID 21262253)
- EPHX1 protein promotes the reaction [CYP1A2 protein results in increased metabolism of the compound] (PMID 8961944)
- kaempferol inhibits the reaction [the compound results in increased expression of CYP1A2 mRNA] (PMID 21256954)
- Melatonin inhibits the reaction [CYP1A2 protein results in increased hydrolysis of the compound] (PMID 19919601)
- Quercetin inhibits the reaction [the compound results in increased expression of CYP1A2 mRNA] (PMID 21256954)
- Quercetin inhibits the reaction [beta-apo-8'-carotenal promotes the reaction [the compound results in increased expression of CYP1A2 protein]] (PMID 16970932)
- Quercetin inhibits the reaction [beta Carotene promotes the reaction [the compound results in increased expression of CYP1A2 protein]] (PMID 16970932)
- Resveratrol inhibits the reaction [the compound results in increased expression of CYP1A2 mRNA] (PMID 10496959)
- sulforaphane inhibits the reaction [the compound results in increased activity of CYP1A2 protein] (PMID 19202560)
- tanshinone promotes the reaction [the compound results in increased expression of CYP1A2 mRNA] (PMID 21262253)
- tanshinone promotes the reaction [the compound results in increased expression of CYP1A2 protein] (PMID 21262253)
- 2,4,3',5'-tetramethoxystilbene promotes the reaction [the compound results in increased expression of CYP1B1 mRNA] (PMID 21669939)
- 2',5'-dideoxyadenosine inhibits the reaction [the compound results in increased expression of CYP1B1 mRNA] (PMID 22167199)
- 2-aminoethoxydiphenyl borate inhibits the reaction [the compound results in increased expression of CYP1B1 mRNA] (PMID 22167199)
- 3',4'-dimethoxyflavone inhibits the reaction [the compound results in increased activity of CYP1B1 protein] (PMID 16484233)
- 3',4'-dimethoxyflavone inhibits the reaction [the compound results in increased expression of CYP1B1 mRNA] (PMID 16530937, 19919601)
- 3',4'-dimethoxyflavone inhibits the reaction [the compound results in increased expression of CYP1B1 protein] (PMID 16530937)
- 5,7-dimethoxyflavone inhibits the reaction [the compound results in increased activity of CYP1B1 protein] (PMID 16484233)
- 5,7-dimethoxyflavone inhibits the reaction [the compound results in increased expression of CYP1B1 mRNA] (PMID 16530937)
- 5,7-dimethoxyflavone inhibits the reaction [the compound results in increased expression of CYP1B1 protein] (PMID 16530937)
- 8-(N,N-diethylamino)octyl-3,4,5-trimethoxybenzoate inhibits the reaction [the compound results in increased expression of CYP1B1 mRNA] (PMID 22167199)
- [benz(a)anthracene co-treated with benzo(b)fluoranthene co-treated with the compound co-treated with chrysene] results in increased expression of CYP1B1 mRNA (PMID 38237855)
- [benz(a)anthracene co-treated with benzo(b)fluoranthene co-treated with the compound co-treated with chrysene] results in increased expression of CYP1B1 protein (PMID 38237855)
- the compound affects the reaction [CYP1B1 protein results in increased hydroxylation of Estradiol] (PMID 17919675)
- [the compound co-treated with Vehicle Emissions] results in decreased expression of CYP1B1 protein (PMID 20435083)
- the compound promotes the reaction [Estradiol results in increased expression of CYP1B1 mRNA] (PMID 19619570)
- Brefeldin A inhibits the reaction [the compound results in increased expression of CYP1B1 mRNA] (PMID 22167199)
- Butyric Acid promotes the reaction [the compound results in increased expression of CYP1B1 mRNA] (PMID 27830268, 30439556)

Compound: Benzo(a)pyrene (MeSH D001564)
